Pathway figure: The PAR Proteins: Fundamental Players in Animal Cell Polarization
Paper: The PAR Proteins: Fundamental Players in Animal Cell Polarization. Bob Goldstein, et al. Dev Cell. ;13(5):609-622. PMC2964935, F4

Caption: The PAR signaling pathway; phosphorylation and binding of PAR-5 provides a mechanism for mutual exclusion from different PAR domains. On the left, PAR-1 that has diffused onto the apical domain is phosphorylated by aPKC, which inhibits the PAR-1 kinase activity and induces binding of PAR-5, which in turn triggers release into the cytoplasm. A similar mechanism probably controls the cortical attachment of LGL, Numb, and perhaps XGAP. In a reciprocal fashion, PAR-3 that diffuses into the basolateral domain is phosphorylated by PAR-1, which induces binding of PAR-5 and release into the cytoplasm.
